Organism: Escherichia coli O9:H4 (strain HS)

Member: S-adenosylmethionine:tRNA ribosyltransferase-isomerase, gene queA (EcHS_A0475), UniProt A7ZX56, EC 2.4.99.17
  7-aminomethyl-7-carbaguanosine(34) in tRNA + S-adenosyl-L-methionine = epoxyqueuosine(34) in tRNA + adenine + L-methionine + 2 H(+) [RHEA:32155]
  Location: Cytoplasm
  Function: Transfers and isomerizes the ribose moiety from AdoMet to the 7-aminomethyl group of 7-deazaguanine (preQ1-tRNA) to give epoxyqueuosine (oQ-tRNA).
  Evidence for the pathway: by sequence model
Member: NADPH-dependent 7-cyano-7-deazaguanine reductase, gene queF (EcHS_A2938), UniProt A8A3S9, EC 1.7.1.13
  7-aminomethyl-7-carbaguanine + 2 NADP(+) = 7-cyano-7-carbaguanine + 2 NADPH + 3 H(+) [RHEA:13409]
  Location: Cytoplasm
  Function: Catalyzes the NADPH-dependent reduction of 7-cyano-7-deazaguanine (preQ0) to 7-aminomethyl-7-deazaguanine (preQ1).
  Evidence for the pathway: by sequence model
Member: Queuine tRNA-ribosyltransferase, gene tgt (EcHS_A0476), UniProt A7ZX57, EC 2.4.2.29
  7-aminomethyl-7-carbaguanine + guanosine(34) in tRNA = 7-aminomethyl-7-carbaguanosine(34) in tRNA + guanine [RHEA:24104]
  Cofactors: Zn(2+)
  Function: Catalyzes the base-exchange of a guanine (G) residue with the queuine precursor 7-aminomethyl-7-deazaguanine (PreQ1) at position 34 (anticodon wobble position) in tRNAs with GU(N) anticodons (tRNA-Asp, -Asn, -His and -Tyr). Catalysis occurs through a double-displacement mechanism. The nucleophile active site attacks the C1' of nucleotide 34 to detach the guanine base from the RNA, forming a covalent enzyme-RNA intermediate. The proton acceptor active site deprotonates the incoming PreQ1, allowing a nucleophilic attack on the C1' of the ribose to form the product. After dissociation, two additional enzymatic reactions on the tRNA convert PreQ1 to queuine (Q), resulting in the hypermodified nucleoside queuosine (7-(((4,5-cis-dihydroxy-2-cyclopenten-1-yl)amino)methyl)-7-deazaguanosine).
  Evidence for the pathway: by sequence model

Pathway: tRNA-queuosine biosynthesis (trna modification) in Escherichia coli O9:H4 (strain HS).
